Candidate Homo sapiens genes, from OCR of the figure and alias matching: BRAF, PTEN, POMC, MC1R

Caption: Schematic summary of the molecular mechanisms involving the formation of nevi, dysplastic nevi and melanoma from a normal melanocyte. In skin, keratinocytes and melanocytes function together as epidermal melanin unit to respond to ultraviolet irradiation, the well-known environmental risk factor for skin cancers. In normal skin, ultraviolet induces p53/proopiomelanocortin signaling pathway activation in keratinocytes to stimulate α-melanocyte-stimulating hormone production, which binding to melanocortin 1 receptor on melanocytes to enhance eumelanin formation (the natural sunscreen) in one way, and to induce tumor suppressor, phosphatase and tensin homologs, which inhibits the PI3k/Akt pathway in the other way. Wild-type BRAF in melanocytes can be activated by binding of kit ligand from ultraviolet-irradiated keratinocytes to receptor c-kit or binding of other growth factors to receptor tyrosine kinase, to promote normal melanocyte growth and proliferation. Therefore, α-melanocyte-stimulating hormone/melanocortin 1 receptor/phosphatase and tensin homologs signaling pathway plays an important role to counteract BRAF/MEK/ERK signaling pathway activation induced melanocyte proliferation to prevent melanoma formation. Once the BRAFV600E mutation occurs (mostly with ultraviolet signature), if p53 is intact, ultraviolet will induce p16 expression which in turn induces melanocyte senescence, that is nevi. If phosphatase and tensin homologs loss or p53 mutated or p16 suppressed, the BRAFV600E mutation induced proliferation will become exaggerated, that is melanoma. If phosphatase and tensin homologs partial loss, BRAFV600E mutated nevi may become dysplastic nevi. Abnormal melanocytes may secret exosome carrying programmed cell death ligand-1, which binding to programmed cell death-1 receptor on T cells to escape immune surveillance. Therefore, BRAFV600E mutation is frequently detected in nevi, the senescence status and also with the potential to develop melanoma, if together with melanocortin 1 receptor deficiency, phosphatase and tensin homologs loss, p53 mutation, or p16 suppression. Immune suppression in endogenous environment may impact a lot on the behavior of nevi, dysplastic nevi or melanoma. CK1α inhibition is an ultraviolet-sparing approach to activate p53/kit ligand/Kit pathway to stimulate eumelanin formation, which may provide a rescue for α-melanocyte-stimulating hormone/melanocortin 1 receptor deficiency associated with pheomelanin formation
Paper: Nevi, dysplastic nevi, and melanoma: Molecular and immune mechanisms involving the progression. Wei-Wen Sung, et al. Tzu Chi Med J. 2022 Jan-Mar;34(1):1-7. PMC8830542, F1
Pathway figure: Nevi, dysplastic nevi, and melanoma: Molecular and immune mechanisms involving the progression
